MNXR144812: Isobranched, D-alanine lipoteichoic acid synthesis

Reaction: Isobranched, D-alanine lipoteichoic acid = 3.97e-05 Isoheptadecanoyllipoteichoic acid (n=24), linked, D-alanine substituted + 3.99e-05 Isohexadecanoyllipoteichoic acid (n=24), linked, D-alanine substituted + 4.01e-05 Isopentadecanoyllipoteichoic acid (n=24), linked, D-alanine substituted + 4.02e-05 Isotetradecanoyllipoteichoic acid (n=24), linked, D-alanine substituted
Not balanced or not checked.

The same reaction in each source database:
- ModelSEED rxn12481 (Isobranched, D-alanine lipoteichoic acid synthesis): 3.97e-05 Isoheptadecanoyllipoteichoic acid (n=24), linked, D-alanine substituted + 4.02e-05 Isotetradecanoyllipoteichoic acid (n=24), linked, D-alanine substituted + 4.01e-05 Isopentadecanoyllipoteichoic acid (n=24), linked, D-alanine substituted + 3.99e-05 Isohexadecanoyllipoteichoic acid (n=24), linked, D-alanine substituted = Isobranched, D-alanine lipoteichoic acid
